RHEA:24674: cytidine kinase

Enzyme classification: EC 2.7.1.213, cytidine kinase; EC 2.7.1.48, uridine/cytidine kinase
Equation: cytidine + ATP = CMP + ADP + H(+)
Left side:
- cytidine: CHEBI:17562; formula C9H13N3O5, charge 0; SMILES Nc1ccn([C@@H]2O[C@H](CO)[C@@H](O)[C@H]2O)c(=O)n1
- ATP [ATP(4−)]: CHEBI:30616; formula C10H12N5O13P3, charge -4; SMILES Nc1ncnc2c1ncn2[C@@H]1O[C@H](COP(=O)([O-])OP(=O)([O-])OP(=O)([O-])[O-])[C@@H](O)[C@H]1O
Right side:
- CMP [cytidine 5'-monophosphate(2−)]: CHEBI:60377; formula C9H12N3O8P, charge -2; SMILES Nc1ccn([C@@H]2O[C@H](COP(=O)([O-])[O-])[C@@H](O)[C@H]2O)c(=O)n1
- ADP [ADP(3−)]: CHEBI:456216; formula C10H12N5O10P2, charge -3; SMILES Nc1ncnc2c1ncn2[C@@H]1O[C@H](COP(=O)([O-])OP(=O)([O-])[O-])[C@@H](O)[C@H]1O
- H(+) [hydron]: CHEBI:15378; formula H, charge 1; SMILES [H+]
Reaction SMILES (left to right): NC1=NC(=O)N([C@@H]2O[C@H](CO)[C@@H](O)[C@H]2O)C=C1.NC1=NC=NC2=C1N=CN2[C@@H]1O[C@H](COP(=O)([O-])OP(=O)([O-])OP(=O)([O-])[O-])[C@@H](O)[C@H]1O>>NC1=NC(=O)N([C@@H]2O[C@H](COP(=O)([O-])[O-])[C@@H](O)[C@H]2O)C=C1.NC1=NC=NC2=C1N=CN2[C@@H]1O[C@H](COP(=O)([O-])OP(=O)([O-])[O-])[C@@H](O)[C@H]1O.[H+]
Status: approved, chemically balanced.
Gene Ontology function: GO:0043771 cytidine kinase activity
Cross-references: EcoCyc CYTIKIN-RXN; MetaCyc CYTIKIN-RXN; KEGG R00513

Enzymes curated in Swiss-Prot (238 proteins, 222 organisms):
- Arabidopsis thaliana (Mouse-ear cress): UKL4, Uridine kinase-like protein 4 (O65583); UKL3, Uridine kinase-like protein 3 (Q8VYB2); UKL1, Uridine/cytidine kinase UKL1, chloroplastic (Q9FKS0; physiological direction left-to-right; experimental; PMID:31101721); UKL2, Uridine/cytidine kinase UKL1, chloroplastic (Q9LK34; physiological direction left-to-right; experimental; PMID:31101721); UKL5, Uridine kinase-like protein 5 (Q9LTY6)
- Homo sapiens (Human): UCK2, Uridine-cytidine kinase 2 (Q9BZX2; experimental; PMID:11306702, PMID:11494055, PMID:35583288); UCK1, Uridine-cytidine kinase 1 (Q9HA47; experimental; PMID:11306702); UCKL1, Uridine-cytidine kinase-like 1 (Q9NWZ5; experimental; PMID:35583288)
- Methanocaldococcus jannaschii (strain ATCC 43067 / DSM 2661 / JAL-1 / JCM 10045 / NBRC 100440) (Methanococcus jannaschii): MJ0406, Nucleoside kinase (Q57849; experimental; PMID:17021658)
- Thermococcus kodakarensis (strain ATCC BAA-918 / JCM 12380 / KOD1) (Pyrococcus kodakaraensis (strain KOD1)): TK1843, Cytidine kinase (Q5JEK6; experimental; PMID:25822915)
- Thermoplasma acidophilum (strain ATCC 25905 / DSM 1728 / JCM 9062 / NBRC 15155 / AMRC-C165): Ta0880, Nucleoside kinase (Q9HJT3; experimental; PMID:23161756)
- Aeromonas hydrophila subsp. hydrophila (strain ATCC 7966 / DSM 30187 / BCRC 13018 / CCUG 14551 / JCM 1027 / KCTC 2358 / NCIMB 9240 / NCTC 8049): udk, Uridine kinase (A0KKF8; by sequence model)
- Aeromonas salmonicida (strain A449): udk, Uridine kinase (A4SML3; by sequence model)
- Aliivibrio fischeri (strain ATCC 700601 / ES114) (Vibrio fischeri): udk, Uridine kinase (Q5E3Z9; by sequence model)
- Aliivibrio fischeri (strain MJ11) (Vibrio fischeri): udk, Uridine kinase (B5FG51; by sequence model)
- Aliivibrio salmonicida (strain LFI1238) (Vibrio salmonicida (strain LFI1238)): udk, Uridine kinase (B6EIY7; by sequence model)
- Alkaliphilus metalliredigens (strain QYMF): udk, Uridine kinase (A6TR08; by sequence model)
- Anoxybacillus flavithermus (strain DSM 21510 / WK1): udk, Uridine kinase (B7GIU0; by sequence model)
- Bacillus anthracis: udk, Uridine kinase (Q81LK8; by sequence model)
- Bacillus anthracis (strain A0248): udk, Uridine kinase (C3P969; by sequence model)
- Bacillus anthracis (strain CDC 684 / NRRL 3495): udk, Uridine kinase (C3L5Y6; by sequence model)
- Bacillus cereus (strain 03BB102): udk, Uridine kinase (C1ESS5; by sequence model)
- Bacillus cereus (strain AH187): udk, Uridine kinase (B7HQD8; by sequence model)
- Bacillus cereus (strain AH820): udk, Uridine kinase (B7JP70; by sequence model)
- Bacillus cereus (strain ATCC 10987 / NRS 248): udk, Uridine kinase (Q730F4; by sequence model)
- Bacillus cereus (strain ATCC 14579 / DSM 31 / CCUG 7414 / JCM 2152 / NBRC 15305 / NCIMB 9373 / NCTC 2599 / NRRL B-3711): udk, Uridine kinase (Q817Z5; by sequence model)
- Bacillus cereus (strain B4264): udk, Uridine kinase (B7HE15; by sequence model)
- Bacillus cereus (strain G9842): udk, Uridine kinase (B7IYN4; by sequence model)
- Bacillus cereus (strain Q1): udk, Uridine kinase (B9IYE5; by sequence model)
- Bacillus cereus (strain ZK / E33L): udk, Uridine kinase (Q634G4; by sequence model)
- Bacillus cytotoxicus (strain DSM 22905 / CIP 110041 / 391-98 / NVH 391-98): udk, Uridine kinase (A7GT59; by sequence model)
- Bacillus licheniformis (strain ATCC 14580 / DSM 13 / JCM 2505 / CCUG 7422 / NBRC 12200 / NCIMB 9375 / NCTC 10341 / NRRL NRS-1264 / Gibson 46): udk, Uridine kinase (Q65GT3; by sequence model)
- Bacillus mycoides (strain KBAB4) (Bacillus weihenstephanensis): udk, Uridine kinase (A9VI01; by sequence model)
- Bacillus pumilus (strain SAFR-032): udk, Uridine kinase (A8FFL8; by sequence model)
- Bacillus subtilis (strain 168): udk, Uridine kinase (O32033)
- Bacillus thuringiensis (strain Al Hakam): udk, Uridine kinase (A0RIZ3; by sequence model)
- Bacillus thuringiensis subsp. konkukian (strain 97-27): udk, Uridine kinase (Q6HDE5; by sequence model)
- Bacillus velezensis (strain DSM 23117 / BGSC 10A6 / LMG 26770 / FZB42) (Bacillus amyloliquefaciens subsp. plantarum): udk, Uridine kinase (A7Z727; by sequence model)
- Borrelia duttonii (strain Ly): udk, Uridine kinase (B5RLM3; by sequence model)
- Borrelia garinii subsp. bavariensis (strain ATCC BAA-2496 / DSM 23469 / PBi) (Borreliella bavariensis): udk, Uridine kinase (Q662Z7; by sequence model)
- Borrelia hermsii (strain HS1 / DAH): udk, Uridine kinase (B2S1K4; by sequence model)
- Borrelia recurrentis (strain A1): udk, Uridine kinase (B5RQJ8; by sequence model)
- Borrelia turicatae (strain 91E135): udk, Uridine kinase (A1QYG8; by sequence model)
- Borreliella afzelii (strain PKo) (Borrelia afzelii): udk, Uridine kinase (Q0SPE9; by sequence model)
- Borreliella burgdorferi (strain ATCC 35210 / DSM 4680 / CIP 102532 / B31) (Borrelia burgdorferi): udk, Uridine kinase (Q59190)
- Borreliella burgdorferi (strain ZS7) (Borrelia burgdorferi): udk, Uridine kinase (B7J0V4; by sequence model)
- Bos taurus (Bovine): UCK1, Uridine-cytidine kinase 1 (Q0P5A4; by similarity)
- Brevibacillus brevis (strain 47 / JCM 6285 / NBRC 100599): udk, Uridine kinase (C0ZAS6; by sequence model)
- Caenorhabditis elegans: B0001.4, Probable uridine-cytidine kinase (Q17413)
- Chlamydia pneumoniae (Chlamydophila pneumoniae): udk, Uridine kinase (Q9Z7H0; by sequence model)
- Chloroflexus aggregans (strain MD-66 / DSM 9485): udk, Uridine kinase (B8G8N0; by sequence model)
- Chloroflexus aurantiacus (strain ATCC 29364 / DSM 637 / Y-400-fl): udk, Uridine kinase (B9LED5; by sequence model)
- Chloroflexus aurantiacus (strain ATCC 29366 / DSM 635 / J-10-fl): udk, Uridine kinase (A9WCC8; by sequence model)
- Clostridium botulinum (strain 657 / Type Ba4): udk, Uridine kinase (C3L140; by sequence model)
- Clostridium botulinum (strain Kyoto / Type A2): udk, Uridine kinase (C1FSX6; by sequence model)
- Clostridium botulinum (strain Langeland / NCTC 10281 / Type F): udk, Uridine kinase (A7GGE1; by sequence model)
- Clostridium botulinum (strain Loch Maree / Type A3): udk, Uridine kinase (B1KXA7; by sequence model)
- Clostridium botulinum (strain Okra / Type B1): udk, Uridine kinase (B1IJ68; by sequence model)
- Clostridium novyi (strain NT): udk, Uridine kinase (A0Q140; by sequence model)
- Clostridium perfringens (strain 13 / Type A): udk, Uridine kinase (Q8XJI6; by sequence model)
- Clostridium perfringens (strain ATCC 13124 / DSM 756 / JCM 1290 / NCIMB 6125 / NCTC 8237 / Type A): udk, Uridine kinase (Q0TPI4; by sequence model)
- Clostridium perfringens (strain SM101 / Type A): udk, Uridine kinase (Q0SS52; by sequence model)
- Clostridium tetani (strain Massachusetts / E88): udk, Uridine kinase (Q896E3; by sequence model)
- Cronobacter sakazakii (strain ATCC BAA-894) (Enterobacter sakazakii): udk, Uridine kinase (A7MHG8; by sequence model)
- Danio rerio (Zebrafish) (Brachydanio rerio): uck1, Uridine-cytidine kinase 1 (Q66I71; by similarity); uck2a, Uridine-cytidine kinase 2-A (Q7SYM0; by similarity); uck2b, Uridine-cytidine kinase 2-B (Q7ZV79; by similarity)
- Deinococcus deserti (strain DSM 17065 / CIP 109153 / LMG 22923 / VCD115): udk, Uridine kinase (C1CXN1; by sequence model)
- Deinococcus radiodurans (strain ATCC 13939 / DSM 20539 / JCM 16871 / CCUG 27074 / LMG 4051 / NBRC 15346 / NCIMB 9279 / VKM B-1422 / R1): udk, Uridine kinase (Q9RXZ5; by sequence model)
- Dictyostelium discoideum (Social amoeba): udkC, Uridine-cytidine kinase C (Q54R62); udkA, Uridine-cytidine kinase A (Q55EL3); udkB, Uridine-cytidine kinase B (Q8T154); udkD, Uridine-cytidine kinase D (Q9GNF0)
- Drosophila melanogaster (Fruit fly): Uck, Uridine-cytidine kinase (Q9VC99)
- Enterobacter sp. (strain 638): udk, Uridine kinase (A4WCB6; by sequence model)
- Erwinia tasmaniensis (strain DSM 17950 / CFBP 7177 / CIP 109463 / NCPPB 4357 / Et1/99): udk, Uridine kinase (B2VFR1; by sequence model)
- Escherichia coli (strain K12): udk, Uridine kinase (P0A8F4)
- Escherichia coli O157:H7: udk, Uridine kinase (P0A8F6; by sequence model)
- Escherichia coli O6:H1 (strain CFT073 / ATCC 700928 / UPEC): udk, Uridine kinase (P0A8F5)
- Escherichia fergusonii (strain ATCC 35469 / DSM 13698 / CCUG 18766 / IAM 14443 / JCM 21226 / LMG 7866 / NBRC 102419 / NCTC 12128 / CDC 0568-73): udk, Uridine kinase (B7LV30; by sequence model)
- Geobacillus kaustophilus (strain HTA426): udk, Uridine kinase (Q5KWV3; by sequence model)
- Geobacillus sp. (strain WCH70): udk, Uridine kinase (C5D4Y5; by sequence model)
- Geobacillus thermodenitrificans (strain NG80-2): udk, Uridine kinase (A4IR72; by sequence model)
- Haemophilus ducreyi (strain 35000HP / ATCC 700724): udk, Uridine kinase (Q7VL27; by sequence model)
- Haemophilus influenzae (strain 86-028NP): udk, Uridine kinase (Q4QP55; by sequence model)
- Haemophilus influenzae (strain ATCC 51907 / DSM 11121 / KW20 / Rd): udk, Uridine kinase (P44533)
- Haemophilus influenzae (strain PittEE): udk, Uridine kinase (A5UB17; by sequence model)
- Haemophilus influenzae (strain PittGG): udk, Uridine kinase (A5UFT8; by sequence model)
- Halalkalibacterium halodurans (strain ATCC BAA-125 / DSM 18197 / FERM 7344 / JCM 9153 / C-125) (Bacillus halodurans): udk, Uridine kinase (Q9KDD8; by sequence model)
- Halobacterium salinarum (strain ATCC 700922 / JCM 11081 / NRC-1) (Halobacterium halobium): udk, Uridine kinase (Q9HQC9; by sequence model)
- Histophilus somni (strain 129Pt) (Haemophilus somnus): udk, Uridine kinase (Q0I2Y9; by sequence model)
- Histophilus somni (strain 2336) (Haemophilus somnus): udk, Uridine kinase (B0UT65; by sequence model)
- Klebsiella pneumoniae subsp. pneumoniae (strain ATCC 700721 / MGH 78578): udk, Uridine kinase (A6TBG6; by sequence model)
- Klebsiella variicola (strain 342) (Klebsiella pneumoniae): udk, Uridine kinase (B5XPC8; by sequence model)
- Lactiplantibacillus plantarum (strain ATCC BAA-793 / NCIMB 8826 / WCFS1) (Lactobacillus plantarum): udk, Uridine kinase (Q88WR0; by sequence model)
- Lactobacillus helveticus (strain DPC 4571): udk, Uridine kinase (A8YU29; by sequence model)
- Lactobacillus johnsonii (strain CNCM I-12250 / La1 / NCC 533): udk, Uridine kinase (Q74KI9; by sequence model)
- Lactococcus lactis subsp. cremoris (strain MG1363): udk, Uridine kinase (A2RJB4; by sequence model)
- Lactococcus lactis subsp. cremoris (strain SK11): udk, Uridine kinase (Q02XK6; by sequence model)
- Lactococcus lactis subsp. lactis (strain IL1403) (Streptococcus lactis): udk, Uridine kinase (Q9CF21; by sequence model)
- Latilactobacillus sakei subsp. sakei (strain 23K) (Lactobacillus sakei subsp. sakei): udk, Uridine kinase (Q38VV6; by sequence model)
- Leuconostoc citreum (strain KM20): udk, Uridine kinase (B1MXP1; by sequence model)
- Ligilactobacillus salivarius (strain UCC118) (Lactobacillus salivarius): udk, Uridine kinase (Q1WTY6; by sequence model)
- Limosilactobacillus reuteri (strain DSM 20016) (Lactobacillus reuteri): udk, Uridine kinase (A5VKU8; by sequence model)
- Limosilactobacillus reuteri subsp. reuteri (strain JCM 1112) (Lactobacillus reuteri): udk, Uridine kinase (B2G882; by sequence model)
- Listeria innocua serovar 6a (strain ATCC BAA-680 / CLIP 11262): udk, Uridine kinase (Q92BL6; by sequence model)
- Listeria monocytogenes serotype 4a (strain HCC23): udk, Uridine kinase (B8DE13; by sequence model)
- Listeria monocytogenes serotype 4b (strain CLIP80459): udk, Uridine kinase (C1KVE4; by sequence model)
- Listeria monocytogenes serotype 4b (strain F2365): udk, Uridine kinase (Q71ZH3; by sequence model)
- Listeria monocytogenes serovar 1/2a (strain ATCC BAA-679 / EGD-e): udk, Uridine kinase (Q8Y727; by sequence model)
- Listeria welshimeri serovar 6b (strain ATCC 35897 / DSM 20650 / CCUG 15529 / CIP 8149 / NCTC 11857 / SLCC 5334 / V8): udk, Uridine kinase (A0AIU6; by sequence model)
- Macaca fascicularis (Crab-eating macaque) (Cynomolgus monkey): UCK1, Uridine-cytidine kinase 1 (Q4R4K2; by similarity)
- Macrococcoides caseolyticum (strain JCSC5402) (Macrococcus caseolyticus): udk, Uridine kinase (B9E6Y9; by sequence model)
- Mannheimia succiniciproducens (strain KCTC 0769BP / MBEL55E): udk, Uridine kinase (Q65S71; by sequence model)
- Mus musculus (Mouse): Uck1, Uridine-cytidine kinase 1 (P52623; by similarity); Uckl1, Uridine-cytidine kinase-like 1 (Q91YL3; by similarity); Uck2, Uridine-cytidine kinase 2 (Q99PM9; by similarity)
- Mycoplasmoides genitalium (strain ATCC 33530 / DSM 19775 / NCTC 10195 / G37) (Mycoplasma genitalium): udk, Uridine kinase (P47622)
- Mycoplasmoides pneumoniae (strain ATCC 29342 / M129 / Subtype 1) (Mycoplasma pneumoniae): udk, Uridine kinase (P75217)
- Oceanobacillus iheyensis (strain DSM 14371 / CIP 107618 / JCM 11309 / KCTC 3954 / HTE831): udk, Uridine kinase (Q8EPT5; by sequence model)
- Pasteurella multocida (strain Pm70): udk, Uridine kinase (Q9CM85; by sequence model)
- Pectobacterium atrosepticum (strain SCRI 1043 / ATCC BAA-672) (Erwinia carotovora subsp. atroseptica): udk, Uridine kinase (Q6D7B4; by sequence model)
- Pectobacterium carotovorum subsp. carotovorum (strain PC1): udk, Uridine kinase (C6DCI6; by sequence model)
- Photorhabdus laumondii subsp. laumondii (strain DSM 15139 / CIP 105565 / TT01) (Photorhabdus luminescens subsp. laumondii): udk, Uridine kinase (Q7N6J4; by sequence model)
- Proteus mirabilis (strain HI4320): udk, Uridine kinase (B4ESY8; by sequence model)
- Psychromonas ingrahamii (strain DSM 17664 / CCUG 51855 / 37): udk, Uridine kinase (A1SUY9; by sequence model)
- Rattus norvegicus (Rat): Uck2, Uridine-cytidine kinase 2 (Q9QYG8; by similarity)
- Saccharomyces cerevisiae (strain ATCC 204508 / S288c) (Baker's yeast): URK1, Uridine kinase (P27515; physiological direction left-to-right; curator inference; PMID:10501935); DAS2, Putative uridine kinase DAS2 (Q12084)
- Salmonella agona (strain SL483): udk, Uridine kinase (B5EXV0; by sequence model)
- Salmonella choleraesuis (strain SC-B67): udk, Uridine kinase (Q57MN1; by sequence model)
- Salmonella dublin (strain CT_02021853): udk, Uridine kinase (B5FMU1; by sequence model)
- Salmonella enteritidis PT4 (strain P125109): udk, Uridine kinase (B5R0B5; by sequence model)
- Salmonella gallinarum (strain 287/91 / NCTC 13346): udk, Uridine kinase (B5RBW3; by sequence model)
- Salmonella heidelberg (strain SL476): udk, Uridine kinase (B4T9T4; by sequence model)
- Salmonella newport (strain SL254): udk, Uridine kinase (B4SXV3; by sequence model)
- Salmonella paratyphi A (strain AKU_12601): udk, Uridine kinase (B5BF73; by sequence model)
- Salmonella paratyphi A (strain ATCC 9150 / SARB42): udk, Uridine kinase (Q5PDX6; by sequence model)
- Salmonella paratyphi B (strain ATCC BAA-1250 / SPB7): udk, Uridine kinase (A9N7M0; by sequence model)
- Salmonella paratyphi C (strain RKS4594): udk, Uridine kinase (C0Q1G0; by sequence model)
- Salmonella schwarzengrund (strain CVM19633): udk, Uridine kinase (B4TNH9; by sequence model)
- Salmonella typhi: udk, Uridine kinase (P67409; by sequence model)
- Salmonella typhimurium (strain LT2 / SGSC1412 / ATCC 700720): udk, Uridine kinase (P67408; by sequence model)
- Schizosaccharomyces pombe (strain 972 / ATCC 24843) (Fission yeast): urk1, Uridine kinase (O74427); SPAC227.14, Putative uridine kinase C227.14 (Q9UTC5)
- Serratia proteamaculans (strain 568): udk, Uridine kinase (A8GC40; by sequence model)
- Shewanella amazonensis (strain ATCC BAA-1098 / SB2B): udk, Uridine kinase (A1S796; by sequence model)
- Shewanella baltica (strain OS155 / ATCC BAA-1091): udk, Uridine kinase (A3D5E3; by sequence model)
- Shewanella baltica (strain OS185): udk, Uridine kinase (A6WP54; by sequence model)
- Shewanella baltica (strain OS195): udk, Uridine kinase (A9L4F4; by sequence model)
- Shewanella baltica (strain OS223): udk, Uridine kinase (B8E960; by sequence model)
- Shewanella denitrificans (strain OS217 / ATCC BAA-1090 / DSM 15013): udk, Uridine kinase (Q12MJ0; by sequence model)
- Shewanella frigidimarina (strain NCIMB 400): udk, Uridine kinase (Q081H5; by sequence model)
- Shewanella halifaxensis (strain HAW-EB4): udk, Uridine kinase (B0TJ03; by sequence model)
- Shewanella oneidensis (strain ATCC 700550 / JCM 31522 / CIP 106686 / LMG 19005 / NCIMB 14063 / MR-1): udk, Uridine kinase (Q8EDX4; by sequence model)
- Shewanella pealeana (strain ATCC 700345 / ANG-SQ1): udk, Uridine kinase (A8H3V4; by sequence model)
- Shewanella piezotolerans (strain WP3 / JCM 13877): udk, Uridine kinase (B8CPI6; by sequence model)
- Shewanella putrefaciens (strain CN-32 / ATCC BAA-453): udk, Uridine kinase (A4Y7K6; by sequence model)
- Shewanella sp. (strain ANA-3): udk, Uridine kinase (A0KW26; by sequence model)
- Shewanella sp. (strain MR-4): udk, Uridine kinase (Q0HJN4; by sequence model)
- Shewanella sp. (strain MR-7): udk, Uridine kinase (Q0HVY0; by sequence model)
- Shewanella sp. (strain W3-18-1): udk, Uridine kinase (A1RIY2; by sequence model)
- Shigella flexneri: udk, Uridine kinase (P0A8F7)
- Sodalis glossinidius (strain morsitans): udk, Uridine kinase (Q2NUC7; by sequence model)
- Staphylococcus aureus (strain COL): udk, Uridine kinase (Q5HFF1; by sequence model)
- Staphylococcus aureus (strain JH1): udk, Uridine kinase (A6U280; by sequence model)
- Staphylococcus aureus (strain JH9): udk, Uridine kinase (A5ITD6; by sequence model)
- Staphylococcus aureus (strain MRSA252): udk, Uridine kinase (Q6GG92; by sequence model)
- Staphylococcus aureus (strain MSSA476): udk, Uridine kinase (Q6G8V8; by sequence model)
- Staphylococcus aureus (strain MW2): udk, Uridine kinase (P67412; by sequence model)
- Staphylococcus aureus (strain Mu3 / ATCC 700698): udk, Uridine kinase (A7X320; by sequence model)
- Staphylococcus aureus (strain Mu50 / ATCC 700699): udk, Uridine kinase (P67410; by sequence model)
- Staphylococcus aureus (strain N315): udk, Uridine kinase (P67411; by sequence model)
- Staphylococcus aureus (strain NCTC 8325 / PS 47): udk, Uridine kinase (Q2FXW6; by sequence model)
- Staphylococcus aureus (strain Newman): udk, Uridine kinase (A6QHF2; by sequence model)
- Staphylococcus aureus (strain USA300 / TCH1516): udk, Uridine kinase (A8Z4E9; by sequence model)
- Staphylococcus aureus (strain USA300): udk, Uridine kinase (Q2FGB5; by sequence model)
- Staphylococcus aureus (strain bovine RF122 / ET3-1): udk, Uridine kinase (Q2YT67; by sequence model)
- Staphylococcus carnosus (strain TM300): udk, Uridine kinase (B9DNJ4; by sequence model)
- Staphylococcus epidermidis (strain ATCC 12228 / FDA PCI 1200): udk, Uridine kinase (Q8CSB2; by sequence model)
- Staphylococcus epidermidis (strain ATCC 35984 / DSM 28319 / BCRC 17069 / CCUG 31568 / BM 3577 / RP62A): udk, Uridine kinase (Q5HNT9; by sequence model)
- Staphylococcus haemolyticus (strain JCSC1435): udk, Uridine kinase (Q4L6V8; by sequence model)
- Staphylococcus saprophyticus subsp. saprophyticus (strain ATCC 15305 / DSM 20229 / NCIMB 8711 / NCTC 7292 / S-41): udk, Uridine kinase (Q49Y49; by sequence model)
- Streptococcus agalactiae serotype III (strain NEM316): udk, Uridine kinase (Q8E5Y5; by sequence model)
- Streptococcus agalactiae serotype Ia (strain ATCC 27591 / A909 / CDC SS700): udk, Uridine kinase (Q3K1N1; by sequence model)
- Streptococcus agalactiae serotype V (strain ATCC BAA-611 / 2603 V/R): udk, Uridine kinase (Q8E0A8; by sequence model)
- Streptococcus equi subsp. equi (strain 4047): udk, Uridine kinase (C0M9M0; by sequence model)
- Streptococcus equi subsp. zooepidemicus (strain H70): udk, Uridine kinase (C0MCM8; by sequence model)
- Streptococcus equi subsp. zooepidemicus (strain MGCS10565): udk, Uridine kinase (B4U220; by sequence model)
- Streptococcus gordonii (strain Challis / ATCC 35105 / BCRC 15272 / CH1 / DL1 / V288): udk, Uridine kinase (A8AWT2; by sequence model)
- Streptococcus mutans serotype c (strain ATCC 700610 / UA159): udk, Uridine kinase (Q8DTG1; by sequence model)
- Streptococcus pneumoniae (strain 70585): udk, Uridine kinase (C1C7H7; by sequence model)
- Streptococcus pneumoniae (strain ATCC 700669 / Spain 23F-1): udk, Uridine kinase (B8ZQ77; by sequence model)
- Streptococcus pneumoniae (strain ATCC BAA-255 / R6): udk, Uridine kinase (P67414; by sequence model)
- Streptococcus pneumoniae (strain CGSP14): udk, Uridine kinase (B2IPS2; by sequence model)
- Streptococcus pneumoniae (strain Hungary19A-6): udk, Uridine kinase (B1IC10; by sequence model)
- Streptococcus pneumoniae (strain JJA): udk, Uridine kinase (C1CEH1; by sequence model)
- Streptococcus pneumoniae (strain P1031): udk, Uridine kinase (C1CKV4; by sequence model)
- Streptococcus pneumoniae (strain Taiwan19F-14): udk, Uridine kinase (C1CR90; by sequence model)
- Streptococcus pneumoniae serotype 19F (strain G54): udk, Uridine kinase (B5E4U6; by sequence model)
- Streptococcus pneumoniae serotype 2 (strain D39 / NCTC 7466): udk, Uridine kinase (Q04KA9; by sequence model)
- Streptococcus pneumoniae serotype 4 (strain ATCC BAA-334 / TIGR4): udk, Uridine kinase (P67413; by sequence model)
- Streptococcus pyogenes serotype M1: udk, Uridine kinase (P67415; by sequence model)
- Streptococcus pyogenes serotype M18 (strain MGAS8232): udk, Uridine kinase (Q8P0F8; by sequence model)
- Streptococcus pyogenes serotype M3 (strain ATCC BAA-595 / MGAS315): udk, Uridine kinase (P0DH36; by sequence model)
- Streptococcus pyogenes serotype M3 (strain SSI-1): udk, Uridine kinase (P0DH37; by sequence model)
- Streptococcus pyogenes serotype M49 (strain NZ131): udk, Uridine kinase (B5XM21; by sequence model)
- Streptococcus pyogenes serotype M5 (strain Manfredo): udk, Uridine kinase (A2RDZ9; by sequence model)
- Streptococcus pyogenes serotype M6 (strain ATCC BAA-946 / MGAS10394): udk, Uridine kinase (Q5XBI8; by sequence model)
- Streptococcus thermophilus (strain ATCC BAA-250 / LMG 18311): udk, Uridine kinase (Q5M3V0; by sequence model)
- Streptococcus thermophilus (strain ATCC BAA-491 / LMD-9): udk, Uridine kinase (Q03K46; by sequence model)
- Streptococcus thermophilus (strain CNRZ 1066): udk, Uridine kinase (Q5LZ98; by sequence model)
- Streptococcus uberis (strain ATCC BAA-854 / 0140J): udk, Uridine kinase (B9DSN2; by sequence model)
- Thermus thermophilus (strain ATCC 27634 / DSM 579 / HB8): udk, Uridine kinase (Q5SKR5; by sequence model)
- Thermus thermophilus (strain ATCC BAA-163 / DSM 7039 / HB27): udk, Uridine kinase (Q72L53; by sequence model)
- Tolumonas auensis (strain DSM 9187 / NBRC 110442 / TA 4): udk, Uridine kinase (C4LEX3; by sequence model)
- Ureaplasma parvum serovar 3 (strain ATCC 27815 / 27 / NCTC 11736): udk, Uridine kinase (B1AIX1; by sequence model)
- Ureaplasma parvum serovar 3 (strain ATCC 700970): udk, Uridine kinase (Q9PQF9; by sequence model)
- Ureaplasma urealyticum serovar 10 (strain ATCC 33699 / Western): udk, Uridine kinase (B5ZBE2; by sequence model)
- Vibrio atlanticus (strain LGP32) (Vibrio splendidus (strain Mel32)): udk, Uridine kinase (B7VLX0; by sequence model)
- Vibrio campbellii (strain ATCC BAA-1116): udk, Uridine kinase (A7MVE7; by sequence model)
- Vibrio cholerae serotype O1 (strain ATCC 39315 / El Tor Inaba N16961): udk, Uridine kinase (Q9KT67; by sequence model)
- Vibrio parahaemolyticus serotype O3:K6 (strain RIMD 2210633): udk, Uridine kinase (Q87N09; by sequence model)
- Vibrio vulnificus (strain CMCP6): udk, Uridine kinase (Q8D8F4; by sequence model)
- Vibrio vulnificus (strain YJ016): udk, Uridine kinase (Q7MM12; by sequence model)
- Xenopus laevis (African clawed frog): uck1-b, Uridine-cytidine kinase 1-B (Q6GPD9; by similarity); uck1-a, Uridine-cytidine kinase 1-A (Q6PA79; by similarity)
- Xenopus tropicalis (Western clawed frog) (Silurana tropicalis): uck2, Uridine-cytidine kinase 2 (B1H116; by similarity)
- Yersinia enterocolitica serotype O:8 / biotype 1B (strain NCTC 13174 / 8081): udk, Uridine kinase (A1JTX4; by sequence model)
- Yersinia pestis: udk, Uridine kinase (Q8ZFZ9; by sequence model)
- Yersinia pestis (strain Pestoides F): udk, Uridine kinase (A4TKM7; by sequence model)
- Yersinia pestis bv. Antiqua (strain Angola): udk, Uridine kinase (A9R2M5; by sequence model)
- Yersinia pestis bv. Antiqua (strain Antiqua): udk, Uridine kinase (Q1C9T6; by sequence model)
- Yersinia pestis bv. Antiqua (strain Nepal516): udk, Uridine kinase (Q1CGU6; by sequence model)
- Yersinia pseudotuberculosis serotype I (strain IP32953): udk, Uridine kinase (Q66C70; by sequence model)
- Yersinia pseudotuberculosis serotype IB (strain PB1/+): udk, Uridine kinase (B2JZK5; by sequence model)
- Yersinia pseudotuberculosis serotype O:1b (strain IP 31758): udk, Uridine kinase (A7FJJ4; by sequence model)
- Yersinia pseudotuberculosis serotype O:3 (strain YPIII): udk, Uridine kinase (B1JPY6; by sequence model)

Literature: PMID:17021658, PMID:29866806, PMID:25822915, PMID:15130468
